Pathway: adenosylcobalamin biosynthesis
Organism: Acidovorax ebreus (strain TPSY) (Diaphorobacter sp. (strain TPSY))

Class: Cofactor biosynthesis

Member: Cobyric acid synthase, gene cobQ (Dtpsy_2529), UniProt B9MD32
  Function: Catalyzes amidations at positions B, D, E, and G on adenosylcobyrinic A,C-diamide. NH(2) groups are provided by glutamine, and one molecule of ATP is hydrogenolyzed for each amidation.
  Evidence for the pathway: by sequence model
